Organism: Homo sapiens

Regulation collected from pathway and interaction resources:
- BIRC6+RPS27A complex activates [this gene product] [SIGNOR; PMID 34199813]
- BIRC6+UBA52 complex activates [this gene product] [SIGNOR; PMID 34199813]
- BIRC6+UBB complex activates [this gene product] [SIGNOR; PMID 34199813]
- BIRC6+UBC complex activates [this gene product] [SIGNOR; PMID 34199813]
- RPS27A+UBE2A complex activates [this gene product] [SIGNOR; PMID 34199813]
- RPS27A+UBE2B complex activates [this gene product] [SIGNOR; PMID 34199813]
- RPS27A+UBE2C complex activates [this gene product] [SIGNOR; PMID 34199813]
- RPS27A+UBE2D1 complex activates [this gene product] [SIGNOR; PMID 34199813]
- RPS27A+UBE2D2 complex activates [this gene product] [SIGNOR; PMID 34199813]
- RPS27A+UBE2D3 complex activates [this gene product] [SIGNOR; PMID 34199813]
- RPS27A+UBE2D4 complex activates [this gene product] [SIGNOR; PMID 34199813]
- RPS27A+UBE2E1 complex activates [this gene product] [SIGNOR; PMID 34199813]
- RPS27A+UBE2E2 complex activates [this gene product] [SIGNOR; PMID 34199813]
- RPS27A+UBE2E3 complex activates [this gene product] [SIGNOR; PMID 34199813]
- RPS27A+UBE2G1 complex activates [this gene product] [SIGNOR; PMID 34199813]
- RPS27A+UBE2G2 complex activates [this gene product] [SIGNOR; PMID 34199813]
- RPS27A+UBE2H complex activates [this gene product] [SIGNOR; PMID 34199813]
- RPS27A+UBE2I complex activates [this gene product] [SIGNOR; PMID 34199813]
- RPS27A+UBE2J1 complex activates [this gene product] [SIGNOR; PMID 34199813]
- RPS27A+UBE2J2 complex activates [this gene product] [SIGNOR; PMID 34199813]
- RPS27A+UBE2K complex activates [this gene product] [SIGNOR; PMID 34199813]
- RPS27A+UBE2L3 complex activates [this gene product] [SIGNOR; PMID 34199813]
- RPS27A+UBE2L5 complex activates [this gene product] [SIGNOR; PMID 34199813]
- RPS27A+UBE2L6 complex activates [this gene product] [SIGNOR; PMID 34199813]
- RPS27A+UBE2M complex activates [this gene product] [SIGNOR; PMID 34199813]
- RPS27A+UBE2N complex activates [this gene product] [SIGNOR; PMID 34199813]
- RPS27A+UBE2NL complex activates [this gene product] [SIGNOR; PMID 34199813]
- RPS27A+UBE2Q1 complex activates [this gene product] [SIGNOR; PMID 34199813]
- RPS27A+UBE2Q2 complex activates [this gene product] [SIGNOR; PMID 34199813]
- RPS27A+UBE2R2 complex activates [this gene product] [SIGNOR; PMID 34199813]
- RPS27A+UBE2S complex activates [this gene product] [SIGNOR; PMID 34199813]
- RPS27A+UBE2T complex activates [this gene product] [SIGNOR; PMID 34199813]
- RPS27A+UBE2U complex activates [this gene product] [SIGNOR; PMID 34199813]
- RPS27A+UBE2V1 complex activates [this gene product] [SIGNOR; PMID 34199813]
- RPS27A+UBE2V2 complex activates [this gene product] [SIGNOR; PMID 34199813]
- RPS27A+UBE2W complex activates [this gene product] [SIGNOR; PMID 34199813]
- RPS27A+UBE2Z complex activates [this gene product] [SIGNOR; PMID 34199813]
- UBA52+UBE2A complex activates [this gene product] [SIGNOR; PMID 34199813]
- UBA52+UBE2B complex activates [this gene product] [SIGNOR; PMID 34199813]
- UBA52+UBE2C complex activates [this gene product] [SIGNOR; PMID 34199813]
- UBA52+UBE2D1 complex activates [this gene product] [SIGNOR; PMID 34199813]
- UBA52+UBE2D2 complex activates [this gene product] [SIGNOR; PMID 34199813]
- UBA52+UBE2D3 complex activates [this gene product] [SIGNOR; PMID 34199813]
- UBA52+UBE2D4 complex activates [this gene product] [SIGNOR; PMID 34199813]
- UBA52+UBE2E1 complex activates [this gene product] [SIGNOR; PMID 34199813]
- UBA52+UBE2E2 complex activates [this gene product] [SIGNOR; PMID 34199813]
- UBA52+UBE2E3 complex activates [this gene product] [SIGNOR; PMID 34199813]
- UBA52+UBE2G1 complex activates [this gene product] [SIGNOR; PMID 34199813]
- UBA52+UBE2G2 complex activates [this gene product] [SIGNOR; PMID 34199813]
- UBA52+UBE2H complex activates [this gene product] [SIGNOR; PMID 34199813]
- UBA52+UBE2I complex activates [this gene product] [SIGNOR; PMID 34199813]
- UBA52+UBE2J1 complex activates [this gene product] [SIGNOR; PMID 34199813]
- UBA52+UBE2J2 complex activates [this gene product] [SIGNOR; PMID 34199813]
- UBA52+UBE2K complex activates [this gene product] [SIGNOR; PMID 34199813]
- UBA52+UBE2L3 complex activates [this gene product] [SIGNOR; PMID 34199813]
- UBA52+UBE2L5 complex activates [this gene product] [SIGNOR; PMID 34199813]
- UBA52+UBE2L6 complex activates [this gene product] [SIGNOR; PMID 34199813]
- UBA52+UBE2M complex activates [this gene product] [SIGNOR; PMID 34199813]
- UBA52+UBE2N complex activates [this gene product] [SIGNOR; PMID 34199813]
- UBA52+UBE2NL complex activates [this gene product] [SIGNOR; PMID 34199813]
- UBA52+UBE2Q1 complex activates [this gene product] [SIGNOR; PMID 34199813]
- UBA52+UBE2Q2 complex activates [this gene product] [SIGNOR; PMID 34199813]
- UBA52+UBE2R2 complex activates [this gene product] [SIGNOR; PMID 34199813]
- UBA52+UBE2S complex activates [this gene product] [SIGNOR; PMID 34199813]
- UBA52+UBE2T complex activates [this gene product] [SIGNOR; PMID 34199813]
- UBA52+UBE2U complex activates [this gene product] [SIGNOR; PMID 34199813]
- UBA52+UBE2V1 complex activates [this gene product] [SIGNOR; PMID 34199813]
- UBA52+UBE2V2 complex activates [this gene product] [SIGNOR; PMID 34199813]
- UBA52+UBE2W complex activates [this gene product] [SIGNOR; PMID 34199813]
- UBA52+UBE2Z complex activates [this gene product] [SIGNOR; PMID 34199813]
- UBB+UBE2A complex activates [this gene product] [SIGNOR; PMID 34199813]
- UBB+UBE2B complex activates [this gene product] [SIGNOR; PMID 34199813]
- UBB+UBE2C complex activates [this gene product] [SIGNOR; PMID 34199813]
- UBB+UBE2D1 complex activates [this gene product] [SIGNOR; PMID 34199813]
- UBB+UBE2D2 complex activates [this gene product] [SIGNOR; PMID 34199813]
- UBB+UBE2D3 complex activates [this gene product] [SIGNOR; PMID 34199813]
- UBB+UBE2D4 complex activates [this gene product] [SIGNOR; PMID 34199813]
- UBB+UBE2E1 complex activates [this gene product] [SIGNOR; PMID 34199813]
- UBB+UBE2E2 complex activates [this gene product] [SIGNOR; PMID 34199813]
- UBB+UBE2E3 complex activates [this gene product] [SIGNOR; PMID 34199813]
- UBB+UBE2G1 complex activates [this gene product] [SIGNOR; PMID 34199813]
- UBB+UBE2G2 complex activates [this gene product] [SIGNOR; PMID 34199813]
- UBB+UBE2H complex activates [this gene product] [SIGNOR; PMID 34199813]
- UBB+UBE2I complex activates [this gene product] [SIGNOR; PMID 34199813]
- UBB+UBE2J1 complex activates [this gene product] [SIGNOR; PMID 34199813]
- UBB+UBE2J2 complex activates [this gene product] [SIGNOR; PMID 34199813]
- UBB+UBE2K complex activates [this gene product] [SIGNOR; PMID 34199813]
- UBB+UBE2L3 complex activates [this gene product] [SIGNOR; PMID 34199813]
- UBB+UBE2L5 complex activates [this gene product] [SIGNOR; PMID 34199813]
- UBB+UBE2L6 complex activates [this gene product] [SIGNOR; PMID 34199813]
- UBB+UBE2M complex activates [this gene product] [SIGNOR; PMID 34199813]
- UBB+UBE2N complex activates [this gene product] [SIGNOR; PMID 34199813]
- UBB+UBE2NL complex activates [this gene product] [SIGNOR; PMID 34199813]
- UBB+UBE2Q1 complex activates [this gene product] [SIGNOR; PMID 34199813]
- UBB+UBE2Q2 complex activates [this gene product] [SIGNOR; PMID 34199813]
- UBB+UBE2R2 complex activates [this gene product] [SIGNOR; PMID 34199813]
- UBB+UBE2S complex activates [this gene product] [SIGNOR; PMID 34199813]
- UBB+UBE2T complex activates [this gene product] [SIGNOR; PMID 34199813]
- UBB+UBE2U complex activates [this gene product] [SIGNOR; PMID 34199813]
- UBB+UBE2V1 complex activates [this gene product] [SIGNOR; PMID 34199813]
- UBB+UBE2V2 complex activates [this gene product] [SIGNOR; PMID 34199813]
- UBB+UBE2W complex activates [this gene product] [SIGNOR; PMID 34199813]
- UBB+UBE2Z complex activates [this gene product] [SIGNOR; PMID 34199813]
- UBC+UBE2A complex activates [this gene product] [SIGNOR; PMID 34199813]
- UBC+UBE2B complex activates [this gene product] [SIGNOR; PMID 34199813]
- UBC+UBE2C complex activates [this gene product] [SIGNOR; PMID 34199813]
- UBC+UBE2D1 complex activates [this gene product] [SIGNOR; PMID 34199813]
- UBC+UBE2D2 complex activates [this gene product] [SIGNOR; PMID 34199813]
- UBC+UBE2D3 complex activates [this gene product] [SIGNOR; PMID 34199813]
- UBC+UBE2D4 complex activates [this gene product] [SIGNOR; PMID 34199813]
- UBC+UBE2E1 complex activates [this gene product] [SIGNOR; PMID 34199813]
- UBC+UBE2E2 complex activates [this gene product] [SIGNOR; PMID 34199813]
- UBC+UBE2E3 complex activates [this gene product] [SIGNOR; PMID 34199813]
- UBC+UBE2G1 complex activates [this gene product] [SIGNOR; PMID 34199813]
- UBC+UBE2G2 complex activates [this gene product] [SIGNOR; PMID 34199813]
- UBC+UBE2H complex activates [this gene product] [SIGNOR; PMID 34199813]
- UBC+UBE2I complex activates [this gene product] [SIGNOR; PMID 34199813]
- UBC+UBE2J1 complex activates [this gene product] [SIGNOR; PMID 34199813]
- UBC+UBE2J2 complex activates [this gene product] [SIGNOR; PMID 34199813]
- UBC+UBE2K complex activates [this gene product] [SIGNOR; PMID 34199813]
- UBC+UBE2L3 complex activates [this gene product] [SIGNOR; PMID 34199813]
- UBC+UBE2L5 complex activates [this gene product] [SIGNOR; PMID 34199813]
- UBC+UBE2L6 complex activates [this gene product] [SIGNOR; PMID 34199813]
- UBC+UBE2M complex activates [this gene product] [SIGNOR; PMID 34199813]
- UBC+UBE2N complex activates [this gene product] [SIGNOR; PMID 34199813]
- UBC+UBE2NL complex activates [this gene product] [SIGNOR; PMID 34199813]
- UBC+UBE2Q1 complex activates [this gene product] [SIGNOR; PMID 34199813]
- UBC+UBE2Q2 complex activates [this gene product] [SIGNOR; PMID 34199813]
- UBC+UBE2R2 complex activates [this gene product] [SIGNOR; PMID 34199813]
- UBC+UBE2S complex activates [this gene product] [SIGNOR; PMID 34199813]
- UBC+UBE2T complex activates [this gene product] [SIGNOR; PMID 34199813]
- UBC+UBE2U complex activates [this gene product] [SIGNOR; PMID 34199813]
- UBC+UBE2V1 complex activates [this gene product] [SIGNOR; PMID 34199813]
- UBC+UBE2V2 complex activates [this gene product] [SIGNOR; PMID 34199813]
- UBC+UBE2W complex activates [this gene product] [SIGNOR; PMID 34199813]
- UBC+UBE2Z complex activates [this gene product] [SIGNOR; PMID 34199813]
- UBE2D1 (Ubiquitin-conjugating enzyme E2 D1) activates [this gene product] [SIGNOR; PMID 24778252]

Intercellular roles and location: intracellular

Target: TRIM65
Identifier: Q6PJ69
Protein name: E3 ubiquitin-protein ligase TRIM65